# ANP32A-ANP32B-PSMA3-PTMA-SLC25A5 complex

Organism: Homo sapiens
Source: CORUM
Cell line: proliferating FT Jurkat cells
Purification: cross-linking study
Reference: PMID 29106904

Subunits (5):
- ANP32B (acidic nuclear phosphoprotein 32 family member B): Acidic leucine-rich nuclear phosphoprotein 32 family member B
- PTMA (prothymosin alpha): Prothymosin alpha
- PSMA3 (proteasome 20S subunit alpha 3): Proteasome subunit alpha type-3
- ANP32A (acidic nuclear phosphoprotein 32 family member A): Acidic leucine-rich nuclear phosphoprotein 32 family member A
- SLC25A5 (solute carrier family 25 member 5): ADP/ATP translocase 2

Synonyms: C30 complex
Functions: cell population proliferation; negative regulation of apoptotic process; regulation of mitochondrial membrane permeability
